Reaction: dihydrosanguinarine + H(+) + O2 = sanguinarine + H2O2
Mass and charge balanced.

The same reaction in each source database:
- KEGG: Dihydrosanguinarine + Oxygen + H+ <=> Sanguinarine + Hydrogen peroxide
- MetaCyc: H+ + dioxygen + dihydrosanguinarine => hydrogen peroxide + sanguinarine
- Rhea: dihydrosanguinarine + O2 + H(+) = sanguinarine + H2O2
- ModelSEED: O2 + H+ + Dihydrosanguinarine = H2O2 + Sanguinarine

Names: dihydrosanguinarine:oxygen oxidoreductase; Dihydrosanguinarine:oxygen oxidoreductase; R04703; dihydrobenzophenanthridine oxidase; dihydrobenzophenanthridine:oxygen oxidoreductase; tetrahydroberberine oxidase
EC numbers: 1.3.3.8 (tetrahydroberberine oxidase); 1.5.3.12 (dihydrobenzophenanthridine oxidase)
Source identifiers: KEGG R04703, MetaCyc 1.5.3.12-RXN, Rhea 16621, ModelSEED rxn03218
MetaNetX MNXR109062
